Reaction: styrene,FADH2:oxygen oxidoreductase
KEGG reaction R05488

[Equation]
Styrene + FADH2 + Oxygen <=> (S)-2-Phenyloxirane + FAD + H2O

[Compounds]
  H2O (C00001, H2O)
  Oxygen (C00007, O2)
  FAD (C00016, C27H33N9O15P2)
  FADH2 (C01352, C27H35N9O15P2)
  Styrene (C07083, C8H8)
  (S)-2-Phenyloxirane (C20782, C8H8O)

[Substrate-product pairs]
  FAD / FADH2 (RC00126)
  Styrene / (S)-2-Phenyloxirane (RC03238)

[Pathways]
  Styrene degradation (map00643)
  Metabolic pathways (map01100)
  Microbial metabolism in diverse environments (map01120)

[Enzymes]
  styrene monooxygenase (EC 1.14.14.11)

[Orthologs]
  styrene monooxygenase (styA, K14481)
  styrene monooxygenase reductase component (styB, K14482)

[Cross-references]
  RHEA: 31730
